Pathway figure: Therapeutic targets in Treg mediated muscular dystrophy
Paper: Regulatory T cells in skeletal muscle repair and regeneration: recent insights. Jianhui Wu, et al. Cell Death Dis. 2022 Aug;13(8):680. PMC9356005, F4
Candidate Homo sapiens genes, from OCR of the figure and alias matching: TRB, TRBV20OR9-2, TRBV16, TRBV7-9, TRBC1, TRA, TRAV29DV5, TRAJ60, TRAC, IL10, ATP8A2, IL5

Caption: Tregs delay the progression of DMD by releasing IL-10. In addition, Tregs suppress the inflammatory response by limiting the release of IFN-γ from effector T cells and releasing IL-5 which promotes the conversion of M1 macrophages to M2 macrophages. Tcra and Tcrb recombinant gene therapy and blockade of the ATP/P2X signalling pathway have potential in DMD treatment by regulating Tregs and delaying muscular dystrophy progression. DMD, Duchenne muscular dystrophy.
